Phosphatidate phosphatase LPIN3 (gene LPIN3, UniProt Q7TNN8, HMDBP12136); also called Lipin-3

Organism: Mus spretus
EC: 3.1.3.4
Specific function: Magnesium-dependent phosphatidate phosphatase enzyme which catalyzes the conversion of phosphatidic acid to diacylglycerol during triglyceride, phosphatidylcholine and phosphatidylethanolamine biosynthesis therefore regulates fatty acid metabolism.
Domains: LNS2 (PF08235), Lipin_N (PF04571), Lipin_mid (PF16876)

Reactions
A 1,2-diacylglycerol 3-phosphate + Water = a 1,2-diacyl-sn-glycerol + Phosphate (experimental data)
Phosphatidate + Water = 1,2-Diacyl-sn-glycerol + Phosphate (experimental data; R02239)

Associated metabolites
Diacylglycerol

Gene Ontology
Biological process: fatty acid catabolic process; positive regulation of transcription from RNA polymerase II promoter; cellular lipid metabolic process; triglyceride biosynthetic process; cellular response to insulin stimulus
Cellular component: nucleus
Molecular function: phosphatidate phosphatase activity; transcription coactivator activity